Type: protein
Organism: Homo sapiens

Targets:
- [this protein] is a component of 4.1 complex (complex). PMID 33187473
- [this protein] is a component of Ankyrin complex (complex). PMID 22465511
- [this protein] up-regulates the quantity of glucose (chemical) by relocalization. PMID 23506862
- [this protein] up-regulates the quantity of α-D-glucose (small molecule) by relocalization. PMID 23506862

Regulator: SLC2A1
Identifier: P11166
Protein name: Solute carrier family 2, facilitated glucose transporter member 1